Pathway: L-fucose degradation
Organism: Escherichia coli O17:K52:H18 (strain UMN026 / ExPEC)

Class: Carbohydrate degradation

Sub-pathway: L-lactaldehyde and glycerone phosphate from L-fucose
Step 1 of 3: L-fucose isomerase, gene fucI (ECUMN_3131), UniProt B7N736, EC 5.3.1.25
  L-fucose = L-fuculose [RHEA:17233]
  Cofactors: Mn(2+)
  Location: Cytoplasm
  Function: Converts the aldose L-fucose into the corresponding ketose L-fuculose.
  Evidence for the pathway: by sequence model
